Pathway: protein ubiquitination
Organism: Spisula solidissima (Atlantic surf-clam)

Class: Protein modification

Member: Ubiquitin-conjugating enzyme E2 C, gene UBE2C, UniProt Q95044, EC 2.3.2.23, 2.3.2.24
  S-ubiquitinyl-[E1 ubiquitin-activating enzyme]-L-cysteine + [E2 ubiquitin-conjugating enzyme]-L-cysteine = [E1 ubiquitin-activating enzyme]-L-cysteine + S-ubiquitinyl-[E2 ubiquitin-conjugating enzyme]-L-cysteine.
  S-ubiquitinyl-[E1 ubiquitin-activating enzyme]-L-cysteine + [acceptor protein]-L-lysine = [E1 ubiquitin-activating enzyme]-L-cysteine + N(6)-monoubiquitinyl-[acceptor protein]-L-lysine.
  Evidence for the pathway: by sequence model
